Curated chemical-gene interactions, Comparative Toxicogenomics Database
Organism: Mus musculus

Interactions in context:
- OTC gene mutant form results in increased abundance of the compound (PMID 3374991)
- Sodium Benzoate affects the reaction [OTC gene mutant form results in increased abundance of the compound] (PMID 3374991)

Compound: Ammonium Compounds (MeSH D064751)
